Harmine
Cavia porcellus, Comparative Toxicogenomics Database, MeSH D006247

Interactions in context:
- Harmine inhibits the reaction [Tetrachlorodibenzodioxin binds to AHR protein] (PMID 22001777)
- Harmine inhibits the reaction [Tetrachlorodibenzodioxin results in increased activity of [AHR protein binds to ARNT protein]] (PMID 22001777)
